Relations of Homo sapiens SYNJ2 in HumanCyc, through Pathway Commons
These relations were computed from reaction records, so a cited paper may support only one of the underlying steps.

SYNJ2 catalyses a step that precedes the step catalysed by PLCB1 [PMID 9388224]; PLCB3 [PMID 1644792, 2167438, 7607669, 7612006, 7633416, 7721860 and 21 more]; PLCB4 [PMID 1644792, 2167438, 7607669, 7612006, 7633416, 7721860 and 21 more]; PLCG1 [PMID 1644792, 2167438, 7607669, 7612006, 7633416, 7721860 and 21 more]; PLCH2 [PMID 1644792, 2167438, 7607669, 7612006, 7633416, 7721860 and 21 more].